OR8B4 (Homo sapiens): relations recorded in Comparative Toxicogenomics Database
Pathway Commons computed the links between genes from records about chemicals. Many just mean that two genes share a chemical or a treatment in the cited papers.

OR8B4 is affected by CGP 52608 [PMID 28238834]; benzo[a]pyrene [PMID 27901495]; bisphenol A [PMID 31601247]; cadmium atom [PMID 35301059]; fulvestrant [PMID 31601247]; valproic acid [PMID 29154799].
OR8B4 is in a complex with RORA.